Phosphorylated serine/threonine-protein kinase STE11 (Serine/threonine-protein kinase STE11, STE11, UniProt P23561)

Organism: Saccharomyces cerevisiae S288C
Modifications: Phosphate on STE11
EC: 2.7.11.25

Regulation
Serine/threonine-protein kinase STE20 activates (+) Phosphorylated serine/threonine-protein kinase STE11

Function
Serine/threonine protein kinase required for cell-type-specific transcription and signal transduction in yeast. It is thought that it phosphorylates the STE7 protein kinase which itself, phosphorylates the FUS3 and or KSS1 kinases.